Category: GALECTIN
Organism: Homo sapiens
Source: CellChatDB complex, pathway

Members (5):
1. CD44, HAVCR2, LGALS9, P4HB, PTPRC